Reaction: Lecithin + all-trans-retinol = Retinyl-ester-(cellular-retinol-binding-protein) + 3-Lysolecithin
Not balanced or not checked.
Compounds:
- Lecithin (MNXM1107699; seedM:cpd11624), C10H18NO8P*2, charge 0, SMILES [*]C(=O)OCC(COP(=O)([O-])OCC[N+](C)(C)C)OC([*])=O
- all-trans-retinol (MNXM1363773; chebi:17336), C20H30O, charge 0, SMILES CC1=C(/C=C/C(C)=C/C=C/C(C)=C/CO)C(C)(C)CCC1
- Retinyl-ester-(cellular-retinol-binding-protein) (MNXM165114; keggC:C04680), C21H29O2*, charge 0, SMILES [*]C(=O)OC/C=C(C)/C=C/C=C(C)/C=C/C1=C(C)CCCC1(C)C
- 3-Lysolecithin (MNXM733538; seedM:cpd02603), C9H19NO7P*, charge 0, SMILES [*]C(=O)O[C@H](CO)COP(=O)([O-])OCC[N+](C)(C)C

The same reaction in each source database:
- ModelSEED: Retinol + Lecithin = 3-Lysolecithin + Retinyl-ester-(cellular-retinol-binding-protein)

Names: Phosphatidylcholine:retinol-(cellular-retinol-binding-protein) O-acyltransferase

Source identifiers: ModelSEED rxn39469
MetaNetX MNXR182969
